Target: ZNF581
Organism: Homo sapiens
Identifier: Q9P0T4
Protein name: Zinc finger protein 581

Regulation collected from pathway and interaction resources:
1. Binding partners, no direction known: DAZAP2 [HPRD, SPIKE; PMID 16189514, 16713569]; FSD2 [HuRI, IntAct; PMID 25416956, 32296183]; HMBOX1 [HuRI, IntAct; PMID 25416956, 32296183]; HNRNPC [HPRD, SPIKE; PMID 16189514]; KRT40 [HuRI, IntAct; PMID 25416956, 32296183]; KRTAP10-7 [HuRI, IntAct; PMID 25416956, 32296183]; KRTAP4-12 [HPRD, IntAct, SPIKE; PMID 16189514, 25416956, 16713569]; LNX1 [HuRI, IntAct; PMID 25416956, 32296183]; LZTS2 [HPRD, IntAct, SPIKE; PMID 16189514, 25416956, 16713569]; MDFI [HPRD, HuRI, IntAct, SPIKE; PMID 16189514, 25416956, 30886144, 32296183, 16713569]; PLSCR1 [HPRD, SPIKE; PMID 16189514, 16713569]; PNMA1 [HuRI, IntAct; PMID 25416956, 27107012, 32296183]; RBPMS [HPRD, HuRI, IntAct, SPIKE; PMID 16189514, 25416956, 27107012, 32296183, 16713569]; TRAF4 [HuRI, IntAct; PMID 25416956, 32296183]; TRIM23 [HPRD, HuRI, InnateDB, IntAct, SPIKE; PMID 16189514, 25416956, 31515488, 32296183]; TRIM27 [HuRI, IntAct; PMID 25416956, 32296183]

Intercellular roles and location: intracellular